A compound

[Properties]
  Formula: C10H16O2
  Exact mass: 168.1150
  Mol weight: 168.23

[Reactions]
  (6E)-8-Oxogeranial <=> this compound (R02008)
  this compound <=> Iridotrial (R05089)

[Classification]
  Lipids > PR  Prenol lipids > PR01 Isoprenoids > PR0102 C10 isoprenoids (monoterpenes) > PR010207 Iridoid, 10-alkyliridoid and secoiridoid monoterpenoids
  Phytochemical compounds > Terpenoids > Monoterpenoids (C10) > Iridoids

Name of this compound: Iridodial
KEGG compound C06069
Also called: cis-trans-Iridodial

[Comment]
  (+)-Iridodial (tautomer)
  cis-trans-Iridodial lactol (tautomer)

[Cross-references]
  CAS: 550-45-8
  PubChem: 8336
  ChEBI: 182940 5964
  KNApSAcK: C00003085
  NIKKAJI: J20.701B
